Pathway figure: Antitumor effects mechanism of EH
Paper: Research progress on the anti-tumor effects of euphorbia humifusa. Xiaoxue Zhao, et al. Discov Oncol. 2024 Dec;15(NA). PMC11655944, F2
Candidate Homo sapiens genes, from OCR of the figure and alias matching: CCND1, MMP9, TLR4, IL1B, STAT3, XBP1, ATF4, BAX, TNF, MYC, PDGFB, MMP2

Caption: Antitumor effects mechanism of EH. A. EH can inhibit the growth of cervical cancer cells by increasing antioxidant capacity, promoting apoptosis, and inducing cycle blockade. B. EH can inhibit hepatocellular carcinoma cell growth by inhibiting angiogenesis, apoptosis, and anti-inflammatory response. C. EH can inhibit intestinal cancer cell growth by activating STAT3, circRHOT1/miR-29a-3p signalling pathway
